PPI network and Notch signaling pathway of Lamprey (A) Protein–protein interaction (PPI) network of Lr
Exploring the Multiple Roles of Notch1 in Biological Development: An Analysis and Study Based on Phylogenetics and Transcriptomics. Yuesi Zhou, et al. Int J Mol Sci. 2024 Jan;25(1). PMC10778765, F5

PPI network and Notch signaling pathway of Lamprey (A) Protein–protein interaction (PPI) network of Lr. Notch1 RNA-seq. The size of the two graphs indicates the number of interacting proteins and using a color gradient from yellow to blue. The width of the lines indicates the protein interaction evaluation score. (B) Notch signaling pathway of lamprey. The Notch depicted in the figure is Notch1, while the information regarding other molecules is listed in Table S6

Candidate Homo sapiens genes, from OCR of the figure and alias matching: PSMB6, YY1, DLL1, NOTCH1, NOTCH2, NOTCH3, NOTCH4, CSHL1, RBPJ, SMPX, HDAC9, HDAC1, HDAC2, HDAC3, HDAC8, HDAC4, HDAC5, HDAC7, HDAC6, HDAC10, SIRT1, SIRT2, SIRT3, SIRT4, SIRT5, SIRT6, SIRT7, HDAC11, NCOR2, KCNJ5, VIM2P, RRBP1, HES1, HES2, HES3, HES4, HES5, HES6, HES7, NFKB1, HEY
